H4C3 (Homo sapiens): relations recorded in PhosphoSitePlus

H4C3 has its phosphorylation controlled by PAK2 [PMID 16674116, 16807684, 17494752, 18212344, 18669648, 19690332 and 35 more]; TNK2 [PMID 17360941, 18083107, 19764811, 20068231, 20164059, 20833797 and 16 more]; TRPM6 [PMID 17644761, 28784805, 30270107].